rhizobitoxine biosynthesis (MetaCyc pathway; reactions matched in BKMS-react)

1. dihydrorhizobitoxine + 2 reduced ferredoxin [iron-sulfur] cluster + O2 + 2 H+ = rhizobitoxine + 2 oxidized ferredoxin [iron-sulfur] cluster + 2 H2O
   enzyme: dihydrorhizobitoxine desaturase (EC 1.14.19.61)
   note: natural substrates, generic, protein
   ids: MetaCyc RXN-18802; BRENDA BR52402
2. serinol + O-acetyl-L-homoserine = dihydrorhizobitoxine + acetate + H+
   enzyme:  (EC 2.5.1.M12)
   note: natural substrates
   ids: MetaCyc RXN-18801
Gene names in square brackets are Swiss-Prot proteins with that EC number.